Relations of Homo sapiens GTF2H3 in Comparative Toxicogenomics Database, through Pathway Commons

GTF2H3 is affected by 17beta-estradiol [PMID 19167446]; 2,2',4,4'-Tetrabromodiphenyl ether [PMID 31675489]; 2,3,7,8-tetrachlorodibenzodioxine [PMID 15056799]; 2,4,6-tribromophenol [PMID 31675489]; 2,4-dibromophenyl 2,4,6-tribromophenyl ether [PMID 31675489]; 2-palmitoylglycerol [PMID 37199045]; 3,3',5,5'-tetrabromobisphenol A [PMID 31675489]; Glyphosate [PMID 31295307]; acrolein [PMID 32699268]; aflatoxin B1 [PMID 27153756]; all-trans-retinoic acid [PMID 17045167, 33167477]; alpha-pinene [PMID 32699268]; benzo[a]pyrene diol epoxide I [PMID 20018196]; bisphenol A [PMID 31675489]; dicrotophos [PMID 28302478]; ivermectin [PMID 32959892]; ozone [PMID 32699268]; paracetamol [PMID 26690555]; testosterone [PMID 33359661]; urethane [PMID 28818685]; valproic acid [PMID 29154799]; volatile organic compound [PMID 32699268].